# Peroxisome proliferator-activated receptor-β/δ
Class: nuclear hormone receptor
Family: 1C. Peroxisome proliferator-activated receptors
Genes: human PPARD; mouse Ppard; rat Ppard

Ligands:
- Endogenous: tretinoin (agonist, full agonist, selective; pKd 7.8; human; PMID 12963727)
- Approved drug: elafibranor (agonist; pEC50 6.8; human; PMID 25148456)
- Approved drug: seladelpar (agonist, selective; pEC50 8.7; human; PMID 17524639)
- (R)-16 [PMID: 32267688] (agonist; pEC50 6.1; human; PMID 32267688)
- GW0742X (agonist, full agonist, selective; pIC50 9.0; human; PMID 15939051, 12699745)
- GW2433 (agonist, full agonist, selective; pEC50 6.6; human; PMID 10691680, 9427656)
- GW501516 (agonist, full agonist, selective; pEC50 9.0; human; PMID 11309497)
- GW9578 (agonist, full agonist, selective; pEC50 5.9; human; PMID 11354382)
- L-165041 (agonist, full agonist, non-selective; pKi 8.2; human; PMID 10691680, 10037770)
- L-783483 (agonist, full agonist, selective; pKd 9.0; human; PMID 10037770)
- L-796449 (agonist, full agonist, non-selective; pKi 8.7; human; PMID 15293980, 10037770)
- compound 25 [PMID: 32687365] (agonist, selective; pEC50 5.8; human; PMID 32687365)
- lanifibranor (agonist; pEC50 6.1; human; PMID 29446942)
- GSK0660 (antagonist, selective; pIC50 6.5; human; PMID 17975020)